Candidate Homo sapiens genes, from OCR of the figure and alias matching: SMAD2, SMAD3, CGA, SMAD7

Caption: The illustration of CGA protecting against liver fibrosis in vitro and in vivo by regulating miR-21-regulated TGF-β1/Smad7 signaling pathway.
Paper: Chlorogenic Acid Inhibits Liver Fibrosis by Blocking the miR-21-Regulated TGF-β1/Smad7 Signaling Pathway in Vitro and in Vivo. Fan Yang, et al. Front Pharmacol. 2017;8:929. PMC5742161, FIGURE 11
Pathway figure: The illustration of CGA protecting against liver fibrosis in vitro and in vivo by regulating miR-21-regulated TGFB1/Smad7 signaling pathway
